Galr2
Organism: Rattus norvegicus
Protein name: Galanin receptor type 2

Ligands in cell-cell communication lists:
Gal (Galanin peptides): listed by ConnectomeDB2025; PMID 11600206, 24517231, 9480833, 9685625, 9722565, 9832121
Galp (Galanin-like peptide): listed by ConnectomeDB2025; inferred from the human pair; PMID 15944009
Spx: listed by ConnectomeDB2025; inferred from the human pair; PMID 24517231, 30305242